naloxonazine
Mus musculus, Comparative Toxicogenomics Database, MeSH C034643

Interactions in context:
- naloxonazine binds to and results in decreased activity of OPRM1 protein (PMID 11726782)
- [naloxonazine binds to and results in decreased activity of OPRM1 protein] which results in decreased susceptibility to endomorphin 1 (PMID 11726782)
- naloxonazine inhibits the reaction [Methamphetamine results in increased phosphorylation of PPP1R1B protein] (PMID 22564758)
